A drug

[Properties]
Formula: C21H26NO3. CH3SO4
Exact mass: 451.1665
Mol weight: 451.53

[Efficacy]
Muscarinic acetylcholine receptor antagonist

[Pathways of the targets]
Neuroactive ligand-receptor interaction (hsa04080)
Cholinergic synapse (hsa04725)

Name of this drug: Poldine methylsulfate (USAN)
KEGG drug D05535
Also called: Poldine metilsulfate

[Classification]
Anatomical Therapeutic Chemical (ATC) classification > A ALIMENTARY TRACT AND METABOLISM > A03 DRUGS FOR FUNCTIONAL GASTROINTESTINAL DISORDERS > A03A DRUGS FOR FUNCTIONAL GASTROINTESTINAL DISORDERS > A03AB Synthetic anticholinergics, quaternary ammonium compounds > A03AB11 Poldine
Target-based classification of drugs > G Protein-coupled receptors > Rhodopsin family > Acetylcholine (muscarinic) > CHRM

[Comment]
Quaternary ammonium compound
ATC code: A03AB11

[Cross-references]
CAS: 545-80-2
PubChem: 47207201
LigandBox: D05535
NIKKAJI: J244.627H
